Chlorobenzene: biotransformation pathway (enviPath, EAWAG-BBD)

Although chlorobenzene is not formed in any significant quantity naturally, the United States chemical industry synthesized 231 million pounds of chlorobenzene in 1992 alone. Chlorobenzene is commonly used in the manufacture of nitrochlorobenzenes, phenol, aniline, and other industrial chemicals. It also functions as a paint solvent, heat-transfer medium, and an intermediate compound in the manufacture of some pesticides. Most chlorobenzene that is discharged into the environment quickly evaporates and is subsequently degraded atmospherically via reactions with photochemically-generated hydroxyl radicals. Enzymes involved in the microbial degradation of chlorobenzene are believed to have evolved from simliar enzymes catalyzing the degradation of benzene and toluene ([http://www.ncbi.nlm.nih.gov/pubmed/8626733|Werlen et al., 1996]). The Japanese Database for Environmental Fate of Chemicals has information on the rates and pathways of Biodegradation of Chlorophenols and Chlorobenzenes in Sediments. 2-Chlorophenol is hydroxylated to form 3-chlorocatechol in several Rhodococcus spp. ([http://www.ncbi.nlm.nih.gov/pubmed/10808489|Finkel`shtein et al., 2000]), Trichosporon cutaneum, T. beigelii and Cryptococcus elinovii ([http://www.ncbi.nlm.nih.gov/pubmed/1429434|K�lin et al., 1992]).